Reaction: deoxyribonucleotide 3'-phosphohydrolase
KEGG reaction R02751

## Equation
Deoxynucleoside 3'-phosphate + H2O <=> Deoxynucleoside + Orthophosphate

## Compounds
  H2O (C00001, H2O)
  Orthophosphate (C00009, H3PO4)
  Deoxynucleoside 3'-phosphate (C00675, C5H10O6PR)
  Deoxynucleoside (C02269, C5H9O3R)

## Substrate-product pairs
  Deoxynucleoside 3'-phosphate / Deoxynucleoside (RC00078)

## Enzymes
  deoxynucleotide 3'-phosphatase (EC 3.1.3.34)

## Cross-references
  RHEA: 10095
